Kinetic measurements of one enzymatic reaction
Homo sapiens: enzyme, SLC13A2 (Q13183). Source: Functional differences between rabbit and human Na(+)-dicarboxylate cotransporters, NaDC-1 and hNaDC-1 (PMID 8946005).
  - forward direction; tissue proximal tubule; rate law Michaelis-Menten; recombinant; pH 7.5; Km(Citrate) 0.0068 ± 0.0018 M, Vmax 5.556e-12 ± 6.944e-13 mol/s, concentration(Na+) 0.1 M, concentration(Citrate) 0 to 0.01 M
  - forward direction; tissue proximal tubule; rate law Michaelis-Menten; recombinant; pH 5.5; concentration(Na+) 0.1 M, Km(Citrate) 0.0012 ± 0.0002 M, Vmax 7.472e-12 ± 4.722e-13 mol/s, concentration(Citrate) 0 to 0.01 M
Oryctolagus cuniculus: enzyme, SLC13A2 (Q28615). Source: Functional differences between rabbit and human Na(+)-dicarboxylate cotransporters, NaDC-1 and hNaDC-1 (PMID 8946005).
  - forward direction; tissue proximal tubule; rate law Michaelis-Menten; recombinant; pH 7.5; Vmax 6.444e-12 ± 4.722e-13 mol/s, concentration(Na+) 0.1 M, Km(Citrate) 0.0009 ± 0.0002 M, concentration(Citrate) 0 to 0.01 M
  - forward direction; tissue proximal tubule; rate law Michaelis-Menten; recombinant; pH 5.5; concentration(Na+) 0.1 M, Vmax 6.472e-12 ± 4.722e-13 mol/s, Km(Citrate) 0.0003 M, concentration(Citrate) 0 to 0.01 M

Reaction: Citrate + Na+ <-> Citrate + Na+ (SABIO-RK)